Relations of Homo sapiens icosanoyl-CoA in Recon X, through Pathway Commons
Pathway Commons derived these pairs by rule from the database's reactions. Any PMIDs belong to those reactions, and may not test the pair.

icosanoyl-CoA is produced from coenzyme A(4-) [PMID 9153233, 10092594, 10578051, 11124748, 15292367, 16103133 and 1 more]; icosanoate [PMID 9153233, 10092594, 10578051, 15292367, 16103133, 16940157]; tetracosanoyl-CoA.
icosanoyl-CoA is used to produce 3-oxodocosanoyl-CoA [PMID 10479480]; ATP(4-) [PMID 15292367]; acetyl-CoA(4-); coenzyme A(4-) [PMID 9153233, 10092594, 10479480, 10578051, 15292367, 16103133 and 1 more]; hydrogen peroxide; icosanoate [PMID 9153233, 10092594, 10578051, 15292367, 16103133, 16940157]; stearoyl-CoA(4-).
icosanoyl-CoA reacts with (R)-carnitine; Diphosphate [PMID 15292367]; FAD; adenosine 5'-monophosphate [PMID 15292367]; coenzyme A(4-); malonyl-CoA(5-) [PMID 10479480].